Peptidoglycan biosynthesis in Desulfosudis oleivorans (strain DSM 6200 / JCM 39069 / Hxd3) (Desulfococcus oleovorans)

Class: Cell wall biogenesis

Member: Phospho-N-acetylmuramoyl-pentapeptide-transferase, gene mraY (Dole_2790), UniProt A8ZXW6, EC 2.7.8.13
  UDP-N-acetyl-alpha-D-muramoyl-L-alanyl-gamma-D-glutamyl-meso-2,6-diaminopimeloyl-D-alanyl-D-alanine + di-trans,octa-cis-undecaprenyl phosphate = di-trans,octa-cis-undecaprenyl diphospho-N-acetyl-alpha-D-muramoyl-L-alanyl-D-glutamyl-meso-2,6-diaminopimeloyl-D-alanyl-D-alanine + UMP [RHEA:28386]
  Cofactors: Mg(2+)
  Location: Cell inner membrane; Multi-pass membrane protein
  Function: Catalyzes the initial step of the lipid cycle reactions in the biosynthesis of the cell wall peptidoglycan: transfers peptidoglycan precursor phospho-MurNAc-pentapeptide from UDP-MurNAc-pentapeptide onto the lipid carrier undecaprenyl phosphate, yielding undecaprenyl-pyrophosphoryl-MurNAc-pentapeptide, known as lipid I.
  Evidence for the pathway: by sequence model
Member: UDP-N-acetylglucosamine 1-carboxyvinyltransferase, gene murA (Dole_2551), UniProt A8ZWM4, EC 2.5.1.7
  phosphoenolpyruvate + UDP-N-acetyl-alpha-D-glucosamine = UDP-N-acetyl-3-O-(1-carboxyvinyl)-alpha-D-glucosamine + phosphate [RHEA:18681]
  Location: Cytoplasm
  Function: Cell wall formation. Adds enolpyruvyl to UDP-N-acetylglucosamine.
  Evidence for the pathway: by sequence model
Member: UDP-N-acetylenolpyruvoylglucosamine reductase, gene murB (Dole_2785), UniProt A8ZXW1, EC 1.3.1.98
  UDP-N-acetyl-alpha-D-muramate + NADP(+) = UDP-N-acetyl-3-O-(1-carboxyvinyl)-alpha-D-glucosamine + NADPH + H(+) [RHEA:12248]
  Cofactors: FAD
  Location: Cytoplasm
  Evidence for the pathway: by sequence model
Member: UDP-N-acetylmuramate--L-alanine ligase, gene murC (Dole_2786), UniProt A8ZXW2, EC 6.3.2.8
  UDP-N-acetyl-alpha-D-muramate + L-alanine + ATP = UDP-N-acetyl-alpha-D-muramoyl-L-alanine + ADP + phosphate + H(+) [RHEA:23372]
  Location: Cytoplasm
  Function: Cell wall formation.
  Evidence for the pathway: by sequence model
Member: UDP-N-acetylmuramoylalanine--D-glutamate ligase, gene murD (Dole_2789), UniProt A8ZXW5, EC 6.3.2.9
  UDP-N-acetyl-alpha-D-muramoyl-L-alanine + D-glutamate + ATP = UDP-N-acetyl-alpha-D-muramoyl-L-alanyl-D-glutamate + ADP + phosphate + H(+) [RHEA:16429]
  Location: Cytoplasm
  Function: Cell wall formation. Catalyzes the addition of glutamate to the nucleotide precursor UDP-N-acetylmuramoyl-L-alanine (UMA).
  Evidence for the pathway: by sequence model
